Left side:
- 4-carboxy-3-methylbut-(2E)-enoyl-[ACP]: GENERIC:19185; reactive part an O-[S-(4-carboxy-3-methylbut-(2E)-enoyl)-pantetheine-4'-phosphoryl]-L-serine residue (CHEBI:229678)
- H(+) [hydron]: CHEBI:15378; formula H, charge 1; SMILES [H+]
Right side:
- 3-methylbut-(2E)-enoyl-[ACP]: GENERIC:19188; reactive part an O-[S-(3-methylbut-2-enoyl)-pantetheine-4'-phosphoryl]-L-serine residue (CHEBI:229679)
- CO2 [carbon dioxide]: CHEBI:16526; formula CO2, charge 0; SMILES O=C=O
Reaction SMILES (left to right): *N[C@@H](COP(=O)([O-])OCC(C)(C)[C@@H](O)C(=O)NCCC(=O)NCCSC(=O)/C=C(\C)CC(=O)[O-])C(*)=O.[H+]>>*N[C@@H](COP(=O)([O-])OCC(C)(C)[C@@H](O)C(=O)NCCC(=O)NCCSC(=O)C=C(C)C)C(*)=O.O=C=O
Status: approved, chemically balanced.

Literature: PMID:17928301

These participants make up RHEA:79059: 4-carboxy-3-methylbut-(2E)-enoyl-[ACP] + H(+) = 3-methylbut-(2E)-enoyl-[ACP] + CO2
Specific form of: a 4-carboxy-3-alkylbut-(2E)-enoyl-[ACP] + H(+) = a 3-alkylbut-(2E)-enoyl-[ACP] + CO2 (RHEA:78991)
